Ortholog: vancomycin resistance protein VanK
KEGG ortholog K18354
Symbol: vanK

Pathways:
- Vancomycin resistance (map01502)
- Two-component system (map02020)

Modules:
- Vancomycin resistance, D-Ala-D-Lac type (M00651)

Functional classification:
- KEGG Orthology (KO) > Brite Hierarchies > Protein families: signaling and cellular processes > Antimicrobial resistance genes
- Antimicrobial resistance genes > Gene sets > Vancomycin resistance modules > Vancomycin resistance, D-Ala-D-Lac type

References:
- Hong HJ et al. Characterization of an inducible vancomycin resistance system in Streptomyces coelicolor reveals a novel gene (vanK) required for drug resistance. Mol Microbiol 52:1107-21 (2004) doi:10.1111/j.1365-2958.2004.04032.x
